Rolapitant (USAN/INN)
KEGG drug D10742
Also called: Varubi (TN)

Properties
Formula: C25H26F6N2O2
Exact mass: 500.1898
Mol weight: 500.48

Efficacy
Anti-emetic, Neurokinin NK1 antagonist

Targets
TACR1 (NK1R)

Pathways of the targets
Neuroactive ligand-receptor interaction (hsa04080)

Metabolism
Enzyme: CYP3A4

Interactions
CYP inhibition: CYP2D6

Class
Gastrointestinal agent
DG01762  Antiemetic
Metabolizing enzyme substrate
DG01633  CYP3A/CYP3A4 substrate
DG02913  CYP3A4 substrate
Metabolizing enzyme inhibitor
DG01645  CYP2D6 inhibitor

Classification
Anatomical Therapeutic Chemical (ATC) classification > A ALIMENTARY TRACT AND METABOLISM > A04 ANTIEMETICS AND ANTINAUSEANTS > A04A ANTIEMETICS AND ANTINAUSEANTS > A04AD Other antiemetics > A04AD14 Rolapitant
Drug groups > Gastrointestinal agent > DG01762  Antiemetic > DG01868  Rolapitant
Drug groups > Metabolizing enzyme substrate > DG01633  CYP3A/CYP3A4 substrate > DG02913  CYP3A4 substrate > DG01868  Rolapitant
Drug groups > Metabolizing enzyme inhibitor > DG01645  CYP2D6 inhibitor > DG01868  Rolapitant
Target-based classification of drugs > G Protein-coupled receptors > Rhodopsin family > Tachykinin > TACR1 (NK1R)
New drug approvals in Europe [br08329.html] > European public assessment reports (EPAR) authorised medicine
Drug metabolizing enzymes and transporters [br08309.html] > Drug metabolizing enzymes

Comment
Prevention of nausea and vomiting
ATC code: A04AD14
Chemical structure group: DG01868
Product (DG01868): D08988<US>

Cross-references
CAS: 552292-08-7
PubChem: 254741703
